DBI, diazepam binding inhibitor (GABA receptor modulator, acyl-CoA binding protein) (Macaca mulatta)
============================================================

Lipid-related gene in the LIPID MAPS Proteome Database (LMP013994). Gene ID 698652. UniProt G8F1U7.

Alternate names: diazepam binding inhibitor (GABA receptor modulator, acyl-CoA binding protein);
Map Location: chromosome:13
Similarity: Contains ACB (acyl-CoA-binding) domain.
KEGG pathways: PPAR signaling pathway
GO function: fatty-acyl-CoA binding (IEA)
Domains: Acyl-CoA-binding protein, ACBP; Acyl-CoA-binding protein, ACBP, conserved site; FERM/acyl-CoA-binding protein, 3-helical bundle